MNXR189245: purine-deoxynucleoside:phosphate ribosyltransferase

Reaction: 7H-purine + 2-deoxy-alpha-D-ribose 1-phosphate = 2'-deoxynebularine + phosphate
Mass and charge balanced.
Compounds:
- 7H-purine (MNXM1102325; chebi:17258), C5H4N4, charge 0, SMILES C1=NC=NC2=C1NC=N2
- 2-deoxy-alpha-D-ribose 1-phosphate (MNXM1108138; chebi:57259), C5H9O7P, charge -2, SMILES O=P([O-])([O-])O[C@@H]1C[C@H](O)[C@@H](CO)O1
- 2'-deoxynebularine (MNXM21394; chebi:72810), C10H12N4O3, charge 0, SMILES OC[C@H]1O[C@@H](N2C=NC3=C2N=CN=C3)C[C@@H]1O
- phosphate (MNXM9; chebi:43474), HO4P, charge -2, SMILES [H]OP(=O)([O-])[O-]
EC numbers: 2.4.2.1 (purine-nucleoside phosphorylase)

The same reaction in each source database:
- KEGG R10244 (purine-deoxynucleoside:phosphate ribosyltransferase): Purine deoxyribonucleoside + Orthophosphate <=> Purine + 2-Deoxy-D-ribose 1-phosphate
- ModelSEED rxn40100 (purine-deoxynucleoside:phosphate ribosyltransferase): Phosphate + Purine deoxyribonucleoside = Purine + deoxyribose-1-phosphate
